PD 151242
organism not stated, Comparative Toxicogenomics Database, MeSH C087850

Interactions in context:
- PD 151242 binds to and results in decreased activity of EDNRA protein (PMID 12363203)
